MNXR189289: Very-Long-Chain Enoyl Coenzyme A Reductase

Reaction: (2E)-hexacosenoyl-CoA (MNXM1103853) + H(+) (MNXM1) + NADPH (MNXM738702) = hexacosanoyl-CoA (MNXM1103880) + NADP(+) (MNXM5)
Mass and charge balanced.
Compounds:
- (2E)-hexacosenoyl-CoA (MNXM1103853; chebi:74281), C47H80N7O17P3S, charge -4, SMILES CCCCCCCCCCCCCCCCCCCCCCC/C=C/C(=O)SCCNC(=O)CCNC(=O)[C@H](O)C(C)(C)COP(=O)([O-])OP(=O)([O-])OC[C@H]1O[C@@H](N2C=NC3=C2N=CN=C3N)[C@H](O)[C@@H]1OP(=O)([O-])[O-]
- H(+) (MNXM1; mnx:PROTON), H, charge 1, SMILES [H+]
- NADPH (MNXM738702; chebi:57783), C21H26N7O17P3, charge -4, SMILES NC(=O)C1=CN([C@@H]2O[C@H](COP(=O)([O-])OP(=O)([O-])OC[C@H]3O[C@@H](N4C=NC5=C4N=CN=C5N)[C@H](OP(=O)([O-])[O-])[C@@H]3O)[C@@H](O)[C@H]2O)C=CC1
- hexacosanoyl-CoA (MNXM1103880; chebi:64868), C47H82N7O17P3S, charge -4, SMILES CCCCCCCCCCCCCCCCCCCCCCCCCC(=O)SCCNC(=O)CCNC(=O)[C@H](O)C(C)(C)COP(=O)([O-])OP(=O)([O-])OC[C@H]1O[C@@H](N2C=NC3=C2N=CN=C3N)[C@H](O)[C@@H]1OP(=O)([O-])[O-]
- NADP(+) (MNXM5; chebi:58349), C21H25N7O17P3, charge -3, SMILES NC(=O)C1=CC=C[N+]([C@@H]2O[C@H](COP(=O)([O-])OP(=O)([O-])OC[C@H]3O[C@@H](N4C=NC5=C4N=CN=C5N)[C@H](OP(=O)([O-])[O-])[C@@H]3O)[C@@H](O)[C@H]2O)=C1
EC numbers: 1.3.1.-; 1.3.1.93 (very-long-chain enoyl-CoA reductase)

The same reaction in each source database:
- BiGG HMR_2219 (Very-Long-Chain Enoyl Coenzyme A Reductase): Nicotinamide adenine dinucleotide phosphate + Hexacosanoyl CoA  n C260CoA  C47H82N7O17P3S = H+ + Nicotinamide adenine dinucleotide phosphate - reduced + (2E)-Hexacosenoyl Coenzyme A
- MetaCyc RXN-13309: cerotoyl-CoA + NADP+ <= trans-cerot-2-enoyl-CoA + NADPH + H+
- Rhea 39215: (2E)-hexacosenoyl-CoA + NADPH + H(+) = hexacosanoyl-CoA + NADP(+)
- ModelSEED rxn19047 (trans-cerot-2-enoyl-CoA reductase; RXN-13309.c): NADP + cerotoyl-CoA = NADPH + H+ + (2E)-cerotenoyl-CoA
- ModelSEED rxn23570 (trans-cerot-2-enoyl-CoA reductase; RXN-13309.r): NADP + cerotoyl-CoA = NADPH + H+ + (2E)-cerotenoyl-CoA
- VMH HMR_2219: h + Nicotinamide adenine dinucleotide phosphate - reduced + (2E)-Hexacosenoyl Coenzyme A => Nicotinamide adenine dinucleotide phosphate + Hexacosanoyl-CoA (n-C26:0CoA)
